A drug

Properties:
- Formula: (C6H7O6P)x

Efficacy:
- Antispasmodic, Cathechol-O-methyltransferase (COMT) inhibitor

Targets:
- COMT

Pathways of the targets:
- Steroid hormone biosynthesis (hsa00140)
- Tyrosine metabolism (hsa00350)
- Dopaminergic synapse (hsa04728)

Class:
- Neuropsychiatric agent
- DG01497  Catechol O-methyltransferase inhibitor

The drug described above: Polyphloroglucinol phosphate
KEGG drug D08369
Also called: Dealyd (TN)

Classification:
- Anatomical Therapeutic Chemical (ATC) classification > A ALIMENTARY TRACT AND METABOLISM > A03 DRUGS FOR FUNCTIONAL GASTROINTESTINAL DISORDERS > A03A DRUGS FOR FUNCTIONAL GASTROINTESTINAL DISORDERS > A03AX Other drugs for functional gastrointestinal disorders > A03AX12 Phloroglucinol
- Drug groups > Neuropsychiatric agent > DG01497  Catechol O-methyltransferase inhibitor > DG00050  Phloroglucinol
- Target-based classification of drugs > Enzymes > Transferases (EC2) > Methyltransferases > COMT

Comment:
- ATC code: A03AX12
- Chemical structure group: DG00050

Cross-references:
- CAS: 51202-77-8
- PubChem: 96025055
- ChEBI: 177457
- LigandBox: D08369
